Lipopolysaccharide biosynthesis in Psychrobacter arcticus (strain DSM 17307 / VKM B-2377 / 273-4)

Class: Bacterial outer membrane biogenesis

Member: 3-deoxy-manno-octulosonate cytidylyltransferase, gene kdsB (Psyc_1314), UniProt Q4FS44, EC 2.7.7.38
  3-deoxy-alpha-D-manno-oct-2-ulosonate + CTP = CMP-3-deoxy-beta-D-manno-octulosonate + diphosphate [RHEA:23448]
  Location: Cytoplasm
  Function: Activates KDO (a required 8-carbon sugar) for incorporation into bacterial lipopolysaccharide in Gram-negative bacteria.
  Evidence for the pathway: by sequence model
